HMGN1P30 (Homo sapiens): relations recorded in Comparative Toxicogenomics Database

HMGN1P30 is affected by chloropicrin [PMID 26352163].